Monocarboxylate transporter 6 (gene SLC16A5, UniProt O15375, HMDBP01113, locus 17q25.1); also called MCT 5, MCT 6, Monocarboxylate transporter 5, Solute carrier family 16 member 5

Organism: Homo sapiens
Type: enzyme
Location: Cell membrane; Multi-pass membrane protein
General function: Involved in transmembrane transport
Specific function: Proton-linked monocarboxylate transporter. Catalyzes the rapid transport across the plasma membrane of many monocarboxylates such as lactate, pyruvate, branched-chain oxo acids derived from leucine, valine and isoleucine, and the ketone bodies acetoacetate, beta-hydroxybutyrate and acetate
Domains: MFS_1 (PF07690)

Associated metabolites
Pyruvic acid (PMID 16604139)

Gene Ontology
Component: intrinsic to membrane; integral to membrane; membrane part; cell part
Function: transporter activity; transmembrane transporter activity; substrate-specific transmembrane transporter activity; organic acid transmembrane transporter activity; carboxylic acid transmembrane transporter activity; monocarboxylic acid transmembrane transporter activity; secondary active monocarboxylate transmembrane transporter activity
Process: transmembrane transport; organic anion transport; anion transport; ion transport; transport; establishment of localization

References
PMID 15489334, PMID 9425115